Pathway figure: Isolation and characterization of GtMYBP3 and GtMYBP4, orthologues of R2R3-MYB transcription factors that regulate early flavonoid biosynthesis, in gentian flowers
Paper: Isolation and characterization of GtMYBP3 and GtMYBP4, orthologues of R2R3-MYB transcription factors that regulate early flavonoid biosynthesis, in gentian flowers. Takashi Nakatsuka, et al. J Exp Bot. 2012 Nov;63(18):6505-6517. PMC3504500, F1

Caption: Flavonoid biosynthetic pathway in higher plants. 4CL, 4-coumarate:CoA ligase; ANS, anthocyanidin synthase; AT, anthocyanin acyltransferase; C4H, cinnamate 4-hydroxylase; CHI, chalcone isomerase; CHS, chalcone synthase; DFR, dihydroflavonol 4-reductase; F3′5′H, flavonoid 3′,5′-hydroxylase; F3′H, flavonoid 3′-hydroxylase; F3H, flavanone 3-hydroxylase; FLS, flavonol synthase; FNR, flavanone reductase; FNS, flavone synthase; GST, glutathione S-transferase; GT, anthocyanin O-glucosyltransferase; PAL, phenylalanine ammonia lyase.
